MNXR204651: reaction in the MetaNetX namespace

Reaction: H(+) (MNXM1) [side 1] + ADP (MNXM40333) [side 1] + dextrorphan O-glucosiduronic acid (MNXM737244) [side 1] + phosphate (MNXM9) [side 1] = ATP (MNXM3) [side 1] + dextrorphan O-glucosiduronic acid (MNXM737244) [side 2] + H2O (WATER) [side 1]
Mass and charge balanced. Transport between compartments.
Compounds:
- H(+) (MNXM1; mnx:PROTON), H, charge 1, SMILES [H+]
- ADP (MNXM40333; chebi:456216), C10H12N5O10P2, charge -3, SMILES NC1=NC=NC2=C1N=CN2[C@@H]1O[C@H](COP(=O)([O-])OP(=O)([O-])[O-])[C@@H](O)[C@H]1O
- dextrorphan O-glucosiduronic acid (MNXM737244; chebi:32645), C23H31NO7, charge 0, SMILES CN1CC[C@@]23CCCC[C@@H]2[C@@H]1CC1=CC=C(OC2O[C@H](C(=O)O)[C@@H](O)[C@H](O)[C@H]2O)C=C13
- phosphate (MNXM9; chebi:43474), HO4P, charge -2, SMILES [H]OP(=O)([O-])[O-]
- ATP (MNXM3; chebi:30616), C10H12N5O13P3, charge -4, SMILES NC1=NC=NC2=C1N=CN2[C@@H]1O[C@H](COP(=O)([O-])OP(=O)([O-])OP(=O)([O-])[O-])[C@@H](O)[C@H]1O
- H2O (WATER; mnx:WATER), H2O, charge 0, SMILES [H]O[H]

The same reaction in each source database:
- VMH DXO_GLCabc: Water [cytosol] + ATP [cytosol] + Dextrorphan O-Glucuronide [extracellular] => h [cytosol] + ADP [cytosol] + hydrogenphosphate [cytosol] + Dextrorphan O-Glucuronide [cytosol]
